Possible Homo sapiens genes, matched automatically to the figure's text: NOX4, HMGB1, LILRB3, TLR4, CD36, TREM2, MYD88, TRAF2, MTOR, NLRP3, TNF, GLS

Caption: 1.The exogenous and endogenous ROS generation mediated by ApoE4 and Aβ can activate inflammatory signaling pathways, primarily through NF-κB [65, 88–90]. ApoE4 can also directly influence NF-κB transcription [57]. 2.Excessive ROS production and lysosomal damage (leakage of hydrolases) induced by ApoE4, Aβ, tau, and other factors can activate the NLRP3 inflammasome, promoting the cleavage of Pro-IL-1β and Pro-IL-18 [71, 90]. 3.TREM2 not only promotes phagocytosis, suppresses inflammation, and reduces lipid accumulation, but also supports aerobic glycolysis via the mTOR pathway to provide energy for the inflammatory response; however, its signaling may be negatively regulated by ApoE4 [39, 95, 98]. 4. ApoE4-mediated lipid metabolism dysregulation can also enhance MHC-II-dependent antigen presentation and T cell activation in microglia, while upregulating neuronal MHC-I expression, thereby amplifying immune signaling [129]. 5.Under inflammatory conditions, ApoE4 increases GLS activity, further inducing microglial activation and promoting glutamate production and release, exacerbating neurotoxicity [137]. ATP adenosine triphosphate; DAP12 DNAX-activating protein of 12 kDa; HMGB1 high mobility group box 1; Gln glutamine; GLS glutaminase; GLu glutamate; LilrB3 leukocyte immunoglobulin-like receptor B3; MHC major histocompatibility complex; MyD88 myeloid differentiation primary response gene 88; TLR4 toll-like receptor 4; TRAF2 nuclear factor receptor-associated factor 2
Paper: The multifaceted roles of apolipoprotein E4 in Alzheimer’s disease pathology and potential therapeutic strategies. Yongfeng Chen, et al. Cell Death Discov. 2025;11(NA). PMC12238274, F3
Pathway figure: Possible mechanisms of ApoE4 in microglial immune activation
